Organism: Homo sapiens

Complexes listed under this subunit:
[this subunit] x2 [PDB; PDB:6n34, PDB:6n3h]

Subunit: IVNS1ABP